A drug

Properties
Formula: C6400H9906N1726O2002S54
Exact mass: 144701.1314
Mol weight: 144791.12
Type: Peptide Monoclonal antibody
Sequence: (Heavy chain) QVQLVESGGG LVKPGGSLRL SCAASGFTFS DYYMNWIRQA PGKGLEWVSY ISSSGSIIYY ADSVKGRFTI SRDNAKNSLY LQMNSLRAED TAVYYCAREG RIAARGMDVW GQGTTVTVSS ASTKGPSVFP LAPCSRSTSE STAALGCLVK DYFPEPVTVS WNSGALTSGV HTFPAVLQSS GLYSLSSVVT VPSSNFGTQT YTCNVDHKPS NTKVDKTVER KCCVECPPCP APPVAGPSVF LFPPKPKDTL MISRTPEVTC VVVDVSHEDP EVQFNWYVDG VEVHNAKTKP REEQFNSTFR VVSVLTVVHQ DWLNGKEYKC KVSNKGLPAP IEKTISKTKG QPREPOVYTL PPSREEMTKN QVSLTCLVKG FYPSDIAVEW ESNGQPENNY KTTPPMLDSD GSFFLYSKLT VDKSRWQQGN VFSCSVMHEA LHNHYTQKSL SLSPGK (Light chain) DIQMTQSPSS LSASVGDRVS ITCRPSQSFS RYINWYQQKP GKAPKLLIHA ASSLVGGVPS RFSGSGSGTD FTLTISSLQP EDFATYYCQQ TYSNPPITFG QGTRLEMKRT VAAPSVFIFP PSDEQLKSGT ASVVCLLNNF YPREAKVQWK VDNALQSGNS QESVTEQDSK DSTYSLSSTL TLSKADYEKH KVYACEVTHQ GLSSPVTKSF NRGEC (Disulfide bridge: H22-H96, H'22-H'96, L23-L88, L'23-L'88, H134-L215, H'134-L'215, L135-L195, L'135-L'195, H147-H203, H'147-H'203, H222-H'222, H223-H'223, H226-H'226, H229-H'229, H260-H320, H'260-H'320, H366-H424, H'366-H'424; Glycosylation site: Asn-H296, Asn-H'296)

Efficacy
Antineoplastic, Anti-platelet-derived growth factor receptor alpha antibody

Targets
PDGFRA

Name of this drug: Tovetumab (USAN/INN)
KEGG drug D10411

Classification
Target-based classification of drugs > Protein kinases > Receptor tyrosine kinases (RTK) > PDGFR family > PDGFRA

Cross-references
CAS: 1243266-04-7
PubChem: 172232504
